L-threonine biosynthesis in Parasynechococcus marenigrum (strain WH8102)

Class: Amino-acid biosynthesis

Sub-pathway: L-threonine from L-aspartate
Step 4 of 5: Homoserine kinase, gene thrB (SYNW1481), UniProt Q7U659, EC 2.7.1.39
  L-homoserine + ATP = O-phospho-L-homoserine + ADP + H(+) [RHEA:13985]
  Location: Cytoplasm
  Function: Catalyzes the ATP-dependent phosphorylation of L-homoserine to L-homoserine phosphate.
  Evidence for the pathway: by sequence model
